Pathway figure: Top-Down Enrichment Strategy to Co-cultivate Lactic Acid and Lignocellulolytic Bacteria From the Megathyrsus maximus Phyllosphere
Paper: Top-Down Enrichment Strategy to Co-cultivate Lactic Acid and Lignocellulolytic Bacteria From the Megathyrsus maximus Phyllosphere. Laura Díaz-García, et al. Front Microbiol. 2021;12:744075. PMC8753987, F6
Candidate Homo sapiens genes, from OCR of the figure and alias matching: PDC, RPE, XK

Caption: Metabolic pathway for pentoses dissimilation in lactic acid bacteria (modified from ). Black squares represent the genes found in the Bin002_S (Cellulosimicrobium funkei). XI, xylose isomerase; XK, xylulose kinase; TK, transketolase; TA, transaldolase; PK, phosphoketolase; and LDH, lactate dehydrogenase. For details in all abbreviations see .
